Potassium Dichromate
Carassius auratus, Comparative Toxicogenomics Database, MeSH D011192

Potassium Dichromate results in decreased activity of protein:
- CAT (PMID 18304661)

Potassium Dichromate results in increased activity of protein:
- GSR (PMID 18304661)
